OptFlux repository model iCyn731: Vitamin B12 metabolism
Organism: an organism that the file does not name
1 reaction and 1 gene.
The model file names no subsystems; reactions are grouped by the subsystem or pathway that their identifiers have in BiGG, VMH, KEGG or MetaCyc, so a group may be only a fragment of its pathway.

1. threonine-phosphate decarboxylase
   H+ + L-Threonine phosphate → CO2 + (R)-1-Aminopropan-2-yl phosphate  (cytosol)
   Genes: Cyan7425_2490